Type: synthetic organic

Targets:
1. CCK1 receptor [Cckar] (antagonist, selective; pIC50 6.7-8.2; rat; PMID 1975695, 2437574)
2. CCK2 receptor [CCKBR] (antagonist; pIC50 5.5; human; PMID 8914862)

Ligand: lorglumide